Organism: Mus musculus
Source: CORUM
Cell line: Bone marrow-derived macrophages (BMM) from C57BL/6 mice, stimulated with IFNgamma
Purification: coimmunoprecipitation
Reference: PMID 15075236

Subunits (2):
- Hook3 (hook microtubule tethering protein 3): Protein Hook homolog 3
- Iigp1 (interferon inducible GTPase 1): Interferon-inducible GTPase 1

Complex: Hook3-Iigp complex
Functions: Golgi apparatus; intracellular transport
